A KEGG ortholog group

[Functional classification]
KEGG Orthology (KO) > Not Included in Pathway or Brite > Poorly characterized > Function unknown

The ortholog described above: Bacteriophage baseplate protein W
KEGG ortholog K06903
Symbol: W

[Genes in model organisms]
Pseudomonas aeruginosa PAO1: PA0617

[Cross-references]
COG: COG3628

[References]
Haggard-Ljungquist E et al. Bacteriophage P2: genes involved in baseplate assembly. Virology 213:109-21 (1995) PMID:7483254
